Ligand: Exemestane
Organism: Homo sapiens

Receptors in cell-cell communication lists:
- AR (Androgen receptor): listed by MetaLinksDB; metabolite pred_bind; score 924; metabolite binding